MNXR167952: reaction in the MetaNetX namespace

Reaction: 1-O-hexadecyl-2-amino-sn-glycerol + ATP = 1-O-hexadecyl-2-desoxy-2-amino-sn-glycero-3-phosphate + H(+) + ADP
Mass and charge balanced.
Compounds:
- 1-O-hexadecyl-2-amino-sn-glycerol (MNXM146843; chebi:77786), C19H42NO2, charge 1, SMILES CCCCCCCCCCCCCCCCOC[C@@H]([NH3+])CO
- ATP (MNXM3; chebi:30616), C10H12N5O13P3, charge -4, SMILES NC1=NC=NC2=C1N=CN2[C@@H]1O[C@H](COP(=O)([O-])OP(=O)([O-])OP(=O)([O-])[O-])[C@@H](O)[C@H]1O
- 1-O-hexadecyl-2-desoxy-2-amino-sn-glycero-3-phosphate (MNXM146844; chebi:77787), C19H41NO5P, charge -1, SMILES CCCCCCCCCCCCCCCCOC[C@@H]([NH3+])COP(=O)([O-])[O-]
- H(+) (MNXM1; mnx:PROTON), H, charge 1, SMILES [H+]
- ADP (MNXM40333; chebi:456216), C10H12N5O10P2, charge -3, SMILES NC1=NC=NC2=C1N=CN2[C@@H]1O[C@H](COP(=O)([O-])OP(=O)([O-])[O-])[C@@H](O)[C@H]1O

The same reaction in each source database:
- Rhea 41163: 1-O-hexadecyl-2-amino-sn-glycerol + ATP = 1-O-hexadecyl-2-desoxy-2-amino-sn-glycero-3-phosphate + ADP + H(+)
